Diacylglycerol kinase (gene DGKA, UniProt Q9ZLE0, HMDBP12101); also called DAGK, Diglyceride kinase, DGK

Organism: Helicobacter pylori J99
EC: 2.7.1.107
Specific function: Catalyzes the ATP-dependent phosphorylation of sn-l,2-diacylglycerol (DAG) to phosphatidic acid. Involved in the recycling of diacylglycerol produced as a by-product during membrane-derived oligosaccharide (MDO) biosynthesis.
Domains: DAGK_prokar (PF01219)

Pathways:
Biosynthesis of secondary metabolites (map01110); Glycerolipid metabolism (map00561); Glycerophospholipid metabolism (map00564)

Associated metabolites:
Diacylglycerol

Gene Ontology:
Biological process: phosphatidic acid biosynthetic process
Cellular component: integral to membrane; plasma membrane
Molecular function: metal ion binding; ATP binding; diacylglycerol kinase activity

References:
PMID 9923682